Organism: Bos taurus
Type: enzyme
EC: 2.1.1.-
General function: Involved in histone-lysine N-methyltransferase activity
Specific function: Histone methyltransferase that specifically trimethylates 'Lys-9' of histone H3 using monomethylated H3 'Lys-9' as substrate. H3 'Lys-9' trimethylation represents a specific tag for epigenetic transcriptional repression by recruiting HP1 (CBX1, CBX3 and/or CBX5) proteins to methylated histones. Mainly functions in heterochromatin regions, thereby playing a central role in the establishment of constitutive heterochromatin at pericentric and telomere regions. H3 'Lys-9' trimethylation is also required to direct DNA methylation at pericentric repeats. SUV39H1 is targeted to histone H3 via its interaction with RB1 and is involved in many processes, such as cell cycle regulation, transcriptional repression and regulation of telomere length. May participate in regulation of higher-order chromatin organization during spermatogenesis. Recruited by the large PER complex to the E-box elements of the circadian target genes such as PER2 itself or PER1, contributes to the conversion of local chromatin to a heterochromatin-like repressive state through H3 'Lys-9' trimethylation (By similarity).

Associated metabolites:
L-Lysine; S-Adenosylhomocysteine; S-Adenosylmethionine

Protein: Histone-lysine N-methyltransferase SUV39H2 (gene SUV39H2, UniProt Q32PH7, BMDBP00395)